A Genome-Sequence Survey for Ascogregarina taiwanensis Supports Evolutionary Affiliation but Metabolic Diversity between a Gregarine and Cryptosporidium
A Genome-Sequence Survey for Ascogregarina taiwanensis Supports Evolutionary Affiliation but Metabolic Diversity between a Gregarine and Cryptosporidium. Thomas J. Templeton, et al. Mol Biol Evol. 2010 Feb;27(2):235-248. PMC2877549, F3

The proposed major metabolic pathways in Ascogregarina taiwanensis as determined by annotations of the GSS. Pathways and features that are shared with Cryptosporidium to the exclusion of other apicomplexans are shown in red, whereas those shared with other apicomplexans to the exclusion of Cryptosporidium are shown in green. Two organic end products in the glycolytic pathway are boxed.

Candidate Homo sapiens genes, from OCR of the figure and alias matching: TIMM17A, FES
